superoxide radicals degradation

Organism: Arabidopsis thaliana
Source: AraCyc PMN 17

Identifier: DETOX1-PWY
Pathway class: Reactive Oxygen Specie Degradation
Part of: reactive oxygen species degradation
Linked pathways: hydrogen peroxide -> photorespiration I
References: PMID 11997379, 8819328, 9765550, 9214587, 1731963, 2263641, 16126858, 12232134, 8668130, 7953568

Summary:
Supporting evidence for this pathway in Arabidopsis thaliana col: This pathway is on the list of Common Viridiplantae Pathways (CVP) generated for the COMET project, which includes pathways that are thought to be present in all or most Viridiplantae species including algae. All UPP pathways are automatically imported into databases regardless of Pathologic predictions. Summary from MetaCyc: General Background All organisms living in an aerobic environment are exposed to reactive oxygen species (ROS) that are formed through metabolic processes and various environmental stresses such as drought, air pollutants, UV light and high light intensities, chilling temperatures and external chemicals [PMID 11997379]. For example, active oxygen species are produced during the β-oxidation of fatty acids or as a result of photorespiration in photosynthetic organisms [PMID 8819328]. ROS such as superoxide and hydroxyl radicals as well as hydrogen peroxide can cause significant damage to proteins, nucleic acids and cell organelles. Most of the aerobic organisms have developed defense systems to face oxidative stress and to scavenge oxidative radicals in the form of enzymes that can detoxify ROS, such as SUPEROX-DISMUTMN-ENZRXN (SOD) and HYDROPEROXIDI-ENZRXN (CAT). For example, Arabidopsis thaliana, a member of the mustard family (oilseed plants), stores energy reserves preliminary as lipids that undergo β-oxidation during germination. The hydrogen peroxide that is produced during this metabolic process is detoxified by catalase. Another form of ROS, superoxide radicals, are by-products of aerobic electron transfer chains, and are disposed of by the action of superoxide dismutase. Since ROS can be found in any compartment of the eukaryotic cell, organisms have developed small gene families encoding for several SOD and CAT enzymes that operate in the various cell compartments [PMID 9765550, 9214587]. About This Pathway SODs represent the first line of defense against ROS, converting superoxide radicals to hydrogen peroxide and water. SODs are differentiated with regard to their metal cofactor. There are iron-dependent, manganese-dependent and copper/zinc-dependent SODs, which differ not only in their metal cofactor but also in their subcellular location. In plants, FeSODs are located in chloroplasts and are regarded the most ancient SOD group. MnSODs are found in the mitochondrion and the peroxisome and are structurally very similar to FeSODs. The last group, the Cu-ZnSODs operates in chloroplasts, the cytosol and even the extracellular space. They are structurally very different from the other two SOD groups because of the different electrical properties of copper in comparison to iron or manganese, which resulted in a major structural change in the protein [PMID 11997379]. To date seven SODs have been identified in Arabidopsis thaliana, three of them iron-dependent, three having copper as metal cofactor and one manganese-dependent SOD [PMID 1731963, 2263641, 9765550]. It has been demonstrated that a copper-chaperone (AtCCS, At1g12520) is crucial for the activation of all three Cu/Zn-dependent SODs in this organism. The SOD holoenzyme usually constitutes either a homodimer or a homotetramer. However, the exact composition of the SODs in Arabidopsis is currently not known and remains to be verified (here displayed as polypeptides). Catalase is second in the defense line against active oxygen, converting hydrogen peroxide into water and oxygen. Three genes encoding subunits of catalase and at least 6 catalase isoenzymes have been identified in Arabidopsis so far [PMID 12232134, 9214587, 8819328, 8668130]. Besides their implication in detoxifying ROS, catalases are thought to play a role in the signal transduction pathway in plants leading to the development of SAR (systemic aquired resistance) [PMID 7953568]. The functional protein of catalase is a tetramer but the question whether it exists as homo- or heterotetramer of different subunits remains to be investigated.

Steps:
1. 2 superoxide + 2 H+ => hydrogen peroxide + dioxygen (EC 1.15.1.1; SUPEROX-DISMUT-RXN)
   enzyme: superoxide dismutase (Fe), encoded by FSD3 (AT5G23310); evidence: PMID 9765550. Note: The cDNA encoding the iron-dependent superoxide dismutase (SOD) FSD3 has been isolated from Arabidopsis thaliana. FSD3 belongs to a small gene family in Arabidopsis with at least three iron-dependent SOD's. The FSD3 gene was the SOD that was lowest expressed in rosette leaves under standard 16-h-photoperiod growth conditions [PMID 9765550].
   enzyme: superoxide dismutase (Cu-Zn), encoded by CSD1 (AT1G08830); evidence: PMID 16126858, 9765550, 1731963, 10550898. Note: The cDNA encoding the copper/zinc-dependent superoxide dismutase (SOD) CSD1 has been isolated from Arabidopsis thaliana [PMID 1731963]. CSD1 belongs to a small gene family in Arabidopsis with at least three copper/zinc-dependent SOD's. Its molecular function (Cu/Zn-dependent SOD) could be confirmed in a non-denaturative PAGE assay and assigned to CSD1 by immunodetection of the corresponding antiserum. The CSD1 gene was expressed in rosette leaves under standard 16-h-photoperiod growth conditions to about 25% compared to CSD2 but increased upon ozone fumigation, UV-B exposure [PMID 9765550] and salicylic acid analogs [PMID 10550898], indicating that CSD1 could be a general stress-response enzyme. It has been demonstrated that a copper-chaperone (AtCCS, At1g12520) is crucial for the activation of all three Cu/Zn-dependent SOD's in Arabdiopsis (Chu et al. 2005 - 16126858).
   enzyme: superoxide dismutase (Fe), encoded by FSD2 (AT5G51100); evidence: PMID 9765550. Note: The cDNA encoding the iron-dependent superoxide dismutase (SOD) FSD2 has been isolated from Arabidopsis thaliana. FSD2 belongs to a small gene family in Arabidopsis with at least three iron-dependent SOD's. The FSD2 gene was expressed in rosette leaves of Arabidopsis and has been discussed to contribute to the adaptation of transient, photoproduced reactive oxygen species (ROS) fluctuations [PMID 9765550].
   enzyme: superoxide dismutase (Cu-Zn), encoded by CSD2 (AT2G28190); evidence: PMID 16126858, 9765550, 10550898. Note: The cDNA encoding the copper/zinc -dependent superoxide dismutase (SOD) CSD2 has been isolated from Arabidopsis thaliana. CSD2 belongs to a small gene family in Arabidopsis with at least three copper/zinc-dependent SOD's. Its molecular function (Cu/Zn-dependent SOD) could be confirmed in a non-denaturative PAGE assay and assigned to CSD2 by immunodetection of the corresponding antiserum. The CSD2 gene showed the highest expression in rosette leaves under standard 16-h-photoperiod growth conditions [PMID 9765550] and increased upon salicylic acid analogs [PMID 10550898]. It was discussed that CSD2 contributes to the adaptation to long-term changes in photoproduced reactive oxygen species (ROS). It has been demonstrated that a copper-chaperone (AtCCS, At1g12520) is crucial for the activation of all three Cu/Zn-dependent SOD's in Arabdiopsis [PMID 16126858].
   enzyme: superoxide dismutase (Mn), encoded by MSD1 (AT3G10920); evidence: PMID 9765550. Note: The cDNA encoding the mangan-dependent superoxide dismutase (SOD) MSD1 has been isolated from Arabidopsis thaliana. MSD1 belongs to a small gene family in Arabidopsis with at least seven SOD's. Its molecular function (Mn-dependent SOD) could be confirmed in a non-denaturative PAGE assay and assigned to MSD1 by immunodetection of the corresponding antiserum. The MSD1 gene was expressed in rosette leaves under standard 16-h-photoperiod growth conditions but was otherwise unresponsive to all environmental stimuli tested [PMID 9765550].
   enzyme: superoxide dismutase, encoded by AT4G00651, AT3G56350
   enzyme: superoxide dismutase (Cu-Zn), encoded by CSD3 (AT5G18100); evidence: PMID 16126858, 9765550. Note: The cDNA encoding the copper/zinc -dependent superoxide dismutase (SOD) CSD3 has been isolated from Arabidopsis thaliana. CSD3 belongs to a small gene family in Arabidopsis with at least three copper/zinc-dependent SOD's. The CSD3 gene was expressed in rosette leaves under standard 16-h-photoperiod growth conditions but only approximately 5% compared to CSD2 [PMID 9765550]. CSD3 was induced by high-light pulse, ozone fumigation and UV-B irradiation, indicating the role of this peroxisomal SOD to detoxify reactive oxygen species (ROS) that may be generated in this compartment. It has been demonstrated that a copper-chaperone (AtCCS, At1g12520) is crucial for the activation of all three Cu/Zn-dependent SOD's in Arabdiopsis [PMID 16126858].
   enzyme: superoxide dismutase (Fe), encoded by FSD1 (AT4G25100); evidence: PMID 9765550, 2263641. Note: The cDNA encoding the iron-dependent superoxide dismutase (SOD) FSD1 has been isolated from Arabidopsis thaliana. FSD1 belongs to a small gene family in Arabidopsis with at least three iron-dependent SOD's. Its molecular function could be confirmed by functional complementation of a mutant E. coli [PMID 2263641]. The FSD1 gene was the only SOD that was expressed due to diurnal oscillation and appears to be under circadian control accumulating in rosette leaves under standard 16-h-photoperiod growth conditions. It was discussed that FSD1 among other plastitic SOD's provides adaptation towards a number of different oxidative stresses and responds to diurnal-light-mediated reactive oxygen species (ROS) fluctuations [PMID 9765550].
2. 2 hydrogen peroxide => 2 H2O + dioxygen (EC 1.11.1.21, 1.11.1.6; CATAL-RXN)
   enzyme: catalase peroxidase, encoded by AT1G47980, AT3G62730

Genes (15): FSD3, CSD1, FSD2, CSD2, MSD1, AT4G00651, CSD3, FSD1, AT3G56350, AT1G47980, AT3G62730, AT4G26820, CAT3, CAT2, CAT1
